HNRNPM (heterogeneous nuclear ribonucleoprotein M)
Signalling relations curated in SPIKE. Organism: Homo sapiens.

Member of: Drosha (large) (complex); capped, methylated pre-mRNP:CBC complex (complex); Spliceosomal E Complex (complex); Spliceosomal active C complex with lariat containi (complex)
Upstream: ATM regulates (effect not stated) HNRNPM by phosphorylation
Interacts with: APC (Y2H) [PMID 20936779]; HNRNPF (IP) [PMID 16713569]; TSC22D1 (Y2H) [PMID 17145710, 17353931]; PDLIM5 (IP) [PMID 16713569]; PRRC2A (IP) [PMID 14667819, 16713569]; RFXANK (Y2H) [PMID 17145710, 17353931]; RELA (IP) [PMID 14743216]; MAP4K4 [PMID 14743216]; NFKBIB [PMID 14743216]; NFKB1 (IP) [PMID 14743216]; NFKB2 [PMID 14743216]; HLA-B (Y2H) [PMID 17145710, 17353931]; TANK (IP) [PMID 14743216]; MAP3K14 (IP) [PMID 14743216]; GSTK1 (Y2H) [PMID 17145710, 17353931]; TNFRSF10D (Y2H) [PMID 17145710, 17353931]; KIAA1549L (Y2H) [PMID 14667819]; RAB5IF (Y2H) [PMID 17145710, 17353931]; TBK1 [PMID 14743216]; SGK1 (Y2H) [PMID 17145710, 17353931]; LMO3 (IP) [PMID 16189514, 16713569]; TRAF2 [PMID 14743216]; ARF6 (Y2H) [PMID 17145710]; RBM4B (Y2H) [PMID 16189514, 17145710]; MAP3K1 [PMID 14743216]
Interacts with: IKBKE (Y2H) [PMID 17145710, 17353931]; PHLDA3 (Y2H) [PMID 17145710, 17353931]; MAGEB2 (Y2H) [PMID 17145710]; PTP4A3 (Y2H) [PMID 17145710, 17353931]; CEACAM5 (IP) [PMID 16189514]